IGHV3-53: pathway-derived functional interactions
Reactome functional interaction network. Organism: Homo sapiens.

IGHV3-53 acts on [catalysis, same complex, shared input] VAV2, VAV3.
IGHV3-53 acts on [catalysis] C2, C4A, C4B, GAB2, GRAP2, ITK, LAT, LAT2, LCP2, PRKCQ, RAC1, SHC1, TEC.
IGHV3-53 acts on and is acted on by [activation, catalysis, same complex, shared input] C1QA, C1QB, C1QC.
IGHV3-53 acts on and is acted on by [catalysis, same complex, shared input] BLNK, BTK, CD247, CD3G, CD79A, CD79B, FCGR1A, FCGR2A, FCGR3A, GRB2, IGHD, IGHG1, IGHG2, IGHG3, IGHG4, IGHM, IGHV1-2, IGKC, IGKV1-12, IGKV1-16, IGKV1-17, IGKV1-33, IGKV1-39, IGKV1-5, IGKV1D-12, IGKV1D-16, IGKV2-29, IGKV2-30, IGKV2D-28, IGKV2D-30, IGKV2D-40, IGKV3-11, IGKV3-15, IGKV3-20, IGKV3D-20, IGKV4-1, IGKV5-2, IGLC1, IGLC2, IGLC3, IGLC6, IGLC7, IGLV, IGLV1-40, IGLV1-44, IGLV1-47, IGLV1-51, IGLV2-11, IGLV2-14, IGLV2-23, IGLV2-8, IGLV3-1, IGLV3-19, IGLV3-21, IGLV3-25, IGLV3-27, IGLV6-57, IGLV7-43, NCK1, PLCG1, PLCG2, SH3KBP1, SOS1, V1-11, V1-13, V1-16, V1-20, V1-3, V1-5, V1-7, V1-9, V2-11, V2-15, V2-17, V2-19, V2-8, V3-2, V3-3, V3-4, V4-1, V4-2, V4-6, V5-1, V5-4, V5-6, VAV1.
IGHV3-53 acts on and is acted on by [catalysis, shared input] IGHV, IGHV1-46, IGHV1-69, IGHV2-5, IGHV2-70, IGHV3-11, IGHV3-13, IGHV3-23, IGHV3-30, IGHV3-33, IGHV3-48, IGHV3-7, IGHV3-9, IGHV4-34, IGHV4-39, IGHV4-59, IGHV7-81.
IGHV3-53 inhibits (-) and is acted on by [catalysis, inhibition, same complex] LYN.
IGHV3-53 inhibits (-) and is acted on by [catalysis, inhibition] BLK, FYN.
IGHV3-53 is acted on by [activation] CRP.
IGHV3-53 is acted on by [catalysis, inhibition, same complex, shared input] SYK.
IGHV3-53 is acted on by [catalysis] FGR, HCK, SRC, YES1.
IGHV3-53 is functionally linked, without direction, to [same complex, same reaction, shared input] CD22, PTPN6.
IGHV3-53 is functionally linked, without direction, to [same complex, shared input] CRK, DOCK1, ELMO1, ELMO2, FCAMR, FCER1A, FCER1G, FCGR2B, IGLL1, MS4A2, PIK3CA, PIK3CB, PIK3R1, PIK3R2, SERPING1, VPREB1, VPREB3.
IGHV3-53 is functionally linked, without direction, to [same complex] AMBP, C1R, C1S, IGHA1, IGHA2, IGHE, JCHAIN.
IGHV3-53 is functionally linked, without direction, to [shared input] ACTR2, ACTR3, ARPC1A, ARPC1B, ARPC2, ARPC3, ARPC4, ARPC5, MYH2, MYO1C.